MNXR184364: reaction in the MetaNetX namespace

Reaction: 6-hydroxy-allocryptopine + Flavin + H2O = allocryptopine + Reduced flavin + O2
Not balanced or not checked.
Compounds:
- 6-hydroxy-allocryptopine (MNXM114602; metacycM:CPD-14846), C21H23NO6, charge 0, SMILES COC1=CC=C2CC(=O)C3=C(C=C4OCOC4=C3)CC(O)N(C)CC2=C1OC
- Flavin (MNXM729101; seedM:cpd11630), C12H9N4O2*, charge 0, SMILES [*]N1C2=CC(C)=C(C)C=C2N=C2C(=O)NC(=O)N=C21
- H2O (WATER; mnx:WATER), H2O, charge 0, SMILES [H]O[H]
- allocryptopine (MNXM3902; chebi:17390), C21H23NO5, charge 0, SMILES COC1=CC=C2CC(=O)C3=C(C=C4OCOC4=C3)CCN(C)CC2=C1OC
- Reduced flavin (MNXM728242; seedM:cpd21035), C12H11N4O2*, charge 0, SMILES [*]N1C2=CC(C)=C(C)C=C2NC2C(=O)NC(=O)N=C21
- O2 (MNXM735438; chebi:15379), O2, charge 0, SMILES O=O

The same reaction in each source database:
- ModelSEED rxn42009: O2 + Allocryptopine + Reduced flavin = H2O + H+ + Flavin + 6-hydroxy-allocryptopine
